Reaction: UMP + Mur2Ac(oyl-L-Ala-gamma-D-Glu-L-Lys-D-Ala-D-Ala)-di-trans,octa-cis-undecaprenyl diphosphate = di-trans,octa-cis-undecaprenyl phosphate + UDP-N-acetyl-alpha-D-muramoyl-L-alanyl-gamma-D-glutamyl-L-lysyl-D-alanyl-D-alanine
Mass and charge balanced.
Compounds:
- UMP (MNXM1104823; chebi:57865), C9H11N2O9P, charge -2, SMILES O=C1C=CN([C@@H]2O[C@H](COP(=O)([O-])[O-])[C@@H](O)[C@H]2O)C(=O)N1
- Mur2Ac(oyl-L-Ala-gamma-D-Glu-L-Lys-D-Ala-D-Ala)-di-trans,octa-cis-undecaprenyl diphosphate (MNXM1371384; chebi:60032), C86H140N7O21P2, charge -3, SMILES CC(=O)N[C@H]1[C@@H](OP(=O)([O-])OP(=O)([O-])OC/C=C(/C)CC/C=C(/C)CC/C=C(/C)CC/C=C(/C)CC/C=C(/C)CC/C=C(/C)CC/C=C(/C)CC/C=C(/C)CC/C=C(\C)CC/C=C(\C)CCC=C(C)C)O[C@H](CO)[C@@H](O)[C@@H]1O[C@H](C)C(=O)N[C@@H](C)C(=O)N[C@H](CCC(=O)N[C@@H](CCCC[NH3+])C(=O)N[C@H](C)C(=O)N[C@H](C)C(=O)[O-])C(=O)[O-]
- di-trans,octa-cis-undecaprenyl phosphate (MNXM1372532; chebi:60392), C55H89O4P, charge -2, SMILES CC(C)=CCC/C(C)=C/CC/C(C)=C/CC/C(C)=C\CC/C(C)=C\CC/C(C)=C\CC/C(C)=C\CC/C(C)=C\CC/C(C)=C\CC/C(C)=C\CC/C(C)=C\COP(=O)([O-])[O-]
- UDP-N-acetyl-alpha-D-muramoyl-L-alanyl-gamma-D-glutamyl-L-lysyl-D-alanyl-D-alanine (MNXM730303; chebi:70758), C40H62N9O26P2, charge -3, SMILES CC(=O)N[C@H]1[C@@H](OP(=O)([O-])OP(=O)([O-])OC[C@H]2O[C@@H](N3C=CC(=O)NC3=O)[C@H](O)[C@@H]2O)O[C@H](CO)[C@@H](O)[C@@H]1O[C@H](C)C(=O)N[C@@H](C)C(=O)N[C@H](CCC(=O)N[C@@H](CCCC[NH3+])C(=O)N[C@H](C)C(=O)N[C@H](C)C(=O)[O-])C(=O)[O-]

The same reaction in each source database:
- MetaCyc: UDP-N-acetyl-alpha-D-muramoyl-L-alanyl-gamma-D-glutamyl-L-lysyl-D-alanyl-D-alanine + di-trans,octa-cis-undecaprenyl phosphate <=> Und-PP-MurNAc-L-Ala-gamma-D-Glu-L-Lys-D-Ala-D-Ala + UMP
- Rhea: UDP-N-acetyl-alpha-D-muramoyl-L-alanyl-gamma-D-glutamyl-L-lysyl-D-alanyl-D-alanine + di-trans,octa-cis-undecaprenyl phosphate = Mur2Ac(oyl-L-Ala-gamma-D-Glu-L-Lys-D-Ala-D-Ala)-di-trans,octa-cis-undecaprenyl diphosphate + UMP
- ModelSEED: UDPMurAc(oyl-L-Ala-D-gamma-Glu-L-Lys-D-Ala-D-Ala) + di-trans,poly-cis-Undecaprenyl phosphate = UMP + N-acetylmuramoyl-L-alanyl-gamma-D-glutamyl-L-lysyl- D-alanyl-D-alanine-diphosphoundecaprenol
- ModelSEED: UDPMurAc(oyl-L-Ala-D-gamma-Glu-L-Lys-D-Ala-D-Ala) + di-trans,poly-cis-Undecaprenyl phosphate = UMP + MurAc(oyl-L-Ala-D-gamma-Glu-L-Lys-D-Ala-D-Ala)-diphospho- undecaprenol

Names: phospho-N-acetylmuramoyl-pentapeptide-transferase; MraY transferase; RXN-8975.c; UDP-MurAc(oyl-L-Ala-gamma-D-Glu-L-Lys-D-Ala-D-Ala):undecaprenyl-phosphate phospho-N-acetylmuramoyl-pentapeptide-transferase; UDP-MurNAc-Ala-gammaDGlu-Lys-DAla-DAla:undecaprenylphosphate transferase; UDP-MurNAc-L-Ala-D-gamma-Glu-L-Lys-D-Ala-D-Ala:C55-isoprenoid alcohol transferase; phospho-MurNAc-pentapeptide transferase; phospho-N-acetylmuramoyl pentapeptide translocase; phospho-NAc-muramoyl-pentapeptide translocase (UMP); phosphoacetylmuramoylpentapeptide translocase; phosphoacetylmuramoylpentapeptidetransferase; RXN-8975.p; RXN-8975.e; UDPMurAc(oyl-L-Ala-D-gamma-Glu-L-Lys-D-Ala-D-Ala):undecaprenyl-phosphate phospho-N-acetylmuramoyl-pentapeptide-transferase
EC numbers: 2.7.8.13 (phospho-N-acetylmuramoyl-pentapeptide-transferase)
Source identifiers: MetaCyc RXN-8975, Rhea 21920, ModelSEED rxn25274, ModelSEED rxn25275, ModelSEED rxn38466, ModelSEED rxn39510
MetaNetX MNXR195874
